pathway: Chloroalkane and chloroalkene degradation

ModelSEED model template for mycobacteria. Each reaction is followed by the functional roles that bring it into a model.

H2O + Dutch liquid <=> H+ + Cl- + 2-Chloroethanol (rxn03596; conditional)
H2O + Dichloromethane <=> Formaldehyde + 2 H+ + 2 Cl- (rxn00428; conditional)
H2O + trans-1,3-Dichloropropene <=> H+ + Cl- + trans-3-Chloro-2-propene-1-ol (rxn03668; conditional)
NAD + trans-3-Chloro-2-propene-1-ol <=> NADH + H+ + 3-Chloroallyl aldehyde (rxn14054; conditional)
  requires: alcohol dehydrogenase (EC 1.1.1.1)
H2O + cis-1,3-Dichloropropene <=> H+ + Cl- + cis-3-Chloro-2-propene-1-ol (rxn03669; conditional)
NAD + cis-3-Chloro-2-propene-1-ol <=> NADH + H+ + cis-3-Chloroallyl aldehyde (rxn14089; conditional)
  requires: alcohol dehydrogenase (EC 1.1.1.1)
H2O + trans-3-Chloroacrylic acid <=> H+ + Cl- + 3-Oxopropanoate (rxn06906; conditional)
H+ + 3-Oxopropanoate <=> CO2 + Acetaldehyde (rxn04782; conditional)
Acetaldehyde <=> H2O + Ethyne (rxn03681; conditional)
H2O + ATP + H+ + Ethyne + Reducedferredoxin <=> ADP + Phosphate + Ethylene + Oxidizedferredoxin (rxn06926; conditional)
NADH + O2 + H+ + Ethylene <=> H2O + NAD + Ethylene oxide (rxn03744; conditional)
NAD + CoA + Ethylene oxide <=> NADH + Acetyl-CoA + H+ (rxn03653; gapfilling)
H2O + cis-3-Chloroacrylic acid <=> H+ + Cl- + 3-Oxopropanoate (rxn06907; conditional)
H+ + 1,1-Dichloroethane <=> Cl- + Chloroethane (rxn16017; gapfilling)
NADH + O2 + H+ + TCE => H2O + NAD + TCE epoxide (rxn16003; gapfilling)
TCE epoxide <=> CO (rxn16004; gapfilling)
TCE => Chloral (rxn16008; gapfilling)
Chloral => Trichloroacetate (rxn16012; gapfilling)
2 H2O + Trichloroacetate <=> 4 H+ + 3 Cl- + Oxalate (rxn16019; gapfilling)
TCE => TCE epoxide (rxn16009; gapfilling)
TCE epoxide => Dichloroacetate (rxn16005; gapfilling)
NADH + O2 + H+ + 1,1,1-Trichloroethane => H2O + NAD + Trichloroethanol (rxn16010; gapfilling)
Trichloroethanol => 2 H+ + Chloral (rxn16011; gapfilling)
H2O + TCE <=> Glyoxalate + 3 Cl- (rxn16013; gapfilling)
2 H2O + TCE <=> Formate + 3 Cl- (rxn16014; gapfilling)
H+ + 1,1,1-Trichloroethane <=> Cl- + 1,1-Dichloroethane (rxn16016; gapfilling)
Chloroethane => Acetaldehyde (rxn16018; gapfilling)
Pyrroloquinoline-quinone + 2-Chloroethanol <=> PQQH2 + 2-Chloroethanal (rxn03597; conditional)
  requires: alcohol dehydrogenase (cytochrome c) (EC 1.1.2.8)
H2O + NAD + 2-Chloroethanal <=> NADH + 2 H+ + Chloroacetic acid (rxn03598; conditional)
H2O + Ethylene oxide <=> 1,2-Ethanediol (rxn04074; conditional)
  requires: soluble epoxide hydrolase (EC 3.3.2.10)
2-Chloroethanol + 2 Cytochrome cL <=> 2-Chloroethanal + 2 Reduced cytochrome cL (rxn15990; gapfilling)
TCE epoxide => Glyoxalate (rxn16006; gapfilling)
TCE epoxide => Formate (rxn16007; gapfilling)
Trichloroacetate <=> CO2 (rxn16020; gapfilling)